MNXR120116: 4,5-unsaturated pyranuronate lyase (ring-opening)

Reaction: 5-dehydro-4-deoxy-D-glucuronate (MNXM729033) = 4-deoxy-L-threo-hex-4-enopyranuronate (MNXM729034)
Mass and charge balanced.
Compounds:
- 5-dehydro-4-deoxy-D-glucuronate (MNXM729033; chebi:17117), C6H7O6, charge -1, SMILES O=C[C@H](O)[C@@H](O)CC(=O)C(=O)[O-]
- 4-deoxy-L-threo-hex-4-enopyranuronate (MNXM729034; chebi:195277), C6H7O6, charge -1, SMILES O=C([O-])C1=C[C@H](O)[C@@H](O)C(O)O1
EC numbers: 4.2.99.25 (unsaturated pyranuronate lyase)

The same reaction in each source database:
- KEGG R13196 (4,5-unsaturated pyranuronate lyase (ring-opening)): 4-Deoxy-L-threo-hex-4-enopyranuronate <=> 5-Dehydro-4-deoxy-D-glucuronate
- MetaCyc RXN-16475: 4-deoxy-L-threo-hex-4-enopyranuronate => 5-dehydro-4-deoxy-D-glucuronate
- Rhea 76575: 4-deoxy-L-threo-hex-4-enopyranuronate = 5-dehydro-4-deoxy-D-glucuronate
- ModelSEED rxn23226 (RXN-12877.c): 5-Dehydro-4-deoxy-D-glucuronate = 5-keto-4-deoxyuronate
